spermatogenesis-associated protein 16
KEGG ortholog K26121
Symbol: SPATA16

[Diseases]
  Globozoospermia (H01208)
  Spermatogenic failure (H01282)

[Functional classification]
  KEGG Orthology (KO) > Brite Hierarchies > Protein families: signaling and cellular processes > Cilium and associated proteins
  Cilium and associated proteins > Motile cilia and associated proteins > Sperm associated proteins

[Genes in model organisms]
  Homo sapiens (human): SPATA16
  Mus musculus (house mouse): Spata16
  Rattus norvegicus (rat): Spata16

[References]
  Xu M et al. Identification and characterization of a novel human testis-specific Golgi protein, NYD-SP12. Mol Hum Reprod 9:9-17 (2003) doi:10.1093/molehr/gag005
